iHN637: Phenylalanine Tyrosine Tryptophan Biosynthesis
Organism: Clostridium ljungdahlii DSM 13528
3 reactions and 2 genes.

reaction | equation | compartment | EC | gene rule | PMID
TRPS1: Tryptophan synthase (indoleglycerol phosphate) | C'-(3-Indolyl)-glycerol 3-phosphate + L-Serine -> Glyceraldehyde 3-phosphate + H2O + L-Tryptophan | cytosol | 4.2.1.20 | CLJU_RS07905 and CLJU_RS07900 | -
TRPS3: Tryptophan synthase (indoleglycerol phosphate) | C'-(3-Indolyl)-glycerol 3-phosphate -> Glyceraldehyde 3-phosphate + Indole | cytosol | 4.1.2.8, 4.2.1.20 | CLJU_RS07905 | -
TRPS2: Tryptophan synthase (indole) | Indole + L-Serine -> H2O + L-Tryptophan | cytosol | 4.2.1.122, 4.2.1.20 | CLJU_RS07900 | -

Genes: CLJU_RS07900, CLJU_RS07905